KNSTRN (kinetochore localized astrin (SPAG5) binding protein)
Homo sapiens, PhosphoSitePlus regulatory sites

UniProt: Q9Y448

Modified sites with a known effect (2):
- Y87 phosphorylation: TSVVKTVySLQPPSA | function: intracellular localization | PMID 33510346
- T294 phosphorylation: VRFLEQQtLCNNQVN | process: cell cycle regulation; carcinogenesis, induced; cell motility, induced; transcription, altered | PMID 35201967
